Immune response, immunopathology, and mechanism of action of immunotherapeutics for SARS-CoV-2 infection (intracellular)
PMC7905385

Possible Homo sapiens genes, matched automatically to the figure's text: TMPRSS2, AAK1, TLR3, TLR7, TLR9, IL1B, CA1, CXCL2, MT-CO2
